Curated lipid reactions of one Mus musculus enzyme (SwissLipids):

1. dodecanoate + O2 + reduced-[NADPH--hemoprotein reductase] => 11-hydroxydodecanoate + H2O + oxidized-[NADPH--hemoprotein reductase] + H+ (RHEA:39752)
2. dodecanoate + O2 + reduced [NADPH—hemoprotein reductase] => 12-hydroxydodecanate + H+ + H2O + oxidized [NADPH—hemoprotein reductase] (RHEA:38948)
3. 1 (5Z,8Z,11Z,14Z)-eicosatetraenoate + 1 FMNH2 + 1 O2 => 1 H2O + 1 H+ + 1 11,12-epoxy-(5Z,8Z,14Z)-eicosatrienoate + 1 FMN (RHEA:51481)

Together, these records describe Cyp4a14 (Cytochrome P450 4A14, O35728), Mus musculus.